Intracellular signaling pathway of endocannabinoid system in neuroprotection
Electroacupuncture Pretreatment as a Novel Avenue to Protect Brain against Ischemia and Reperfusion Injury. Xin Li, et al. Evid Based Complement Alternat Med. 2012;2012:195397. PMC3350954, F3

Intracellular signaling pathway of endocannabinoid system in neuroprotection. This graph shows the endocannabinoid system and the post-receptor signaling pathway involved in its neuroprotective effect. (a) signaling pathway of CB1R in neuroprotection; (b) signaling pathway of CB2R in neuroprotection. AEA: N-arach-idonoyl-ethanolamine-anandamide; 2-AG: 2-arachidonylglycerol; CB1R: cannabinoid receptor type 1; PLC: phospholipase c; IP3: inositol triphosphate; ER: endoplasmic reticulum; DAG: diacylglycerol; FAN: factor associated with neutral sphingomyelinase; AC: adenylatecyclase; cAMP: cyclic adenosine monophosphate; PI3K: phosphatidylinositol 3-kinase; MAPK: mitogen-activated protein kinase; εPKC: epsilon protein kinase C; PKA: protein kinase A; AKT: protein kinase B.

Candidate Mus musculus genes, from OCR of the figure and alias matching: gs, Gs, ac
